Text mining of the figure suggests these Homo sapiens genes: TNFSF15, TRADD, TRAF2, MAPK14, MAPK3, MAPK8, MAPK11, MAPK13, MAPK12, MAPK1, MAPK9, MAPK10, MAK, NFKB1, NFKB2, REL, RELA, RELB

Caption: DR3/TL1A pathway in T cells. Upon binding to TL1A, the DD of DR3 signals via the TRADD, which in turn, recruits RIP1 and TRAF2 to form a signaling complex in T cells, accompanied by the downstream activation of MAPK, NF-κB and PI3K. The signaling ultimately triggers pro-inflammatory responses from Tconvs and anti-inflammatory signals from Tregs. DR3, death receptor 3; TL1A, tumor necrosis factor-like ligand 1A; DD, death domain; TRADD, TNFR-associated death domain; RIP1, receptor-interacting protein 1; TRAF2, TNFR-associated death domain; MAPK, mitogen-activated protein kinase; NF-κB, nuclear factor-κB; PI3K, phosphoinositide 3-kinase; Tconvs, conventional T cells; Tregs, regulatory T cells.
Paper: Analysis of therapeutic potential of preclinical models based on DR3/TL1A pathway modulation (Review). Yunhong Yu, et al. Exp Ther Med. 2021 Jul;22(1):693. PMC8111866, Figure 1
Pathway figure: DR3/TL1A pathway in T cells
